Organism: Cronobacter sakazakii (strain ATCC BAA-894) (Enterobacter sakazakii)

Sub-pathway: L-glutamate and succinate from L-arginine
Step 2 of 5: N-succinylarginine dihydrolase, gene astB (ESA_02154), UniProt A7MNV7, EC 3.5.3.23
  N(2)-succinyl-L-arginine + 2 H2O + 2 H(+) = N(2)-succinyl-L-ornithine + 2 NH4(+) + CO2 [RHEA:19533]
  Evidence for the pathway: by sequence model
Step 4 of 5: N-succinylglutamate 5-semialdehyde dehydrogenase, gene astD (ESA_02155), UniProt A7MNV8, EC 1.2.1.71
  N-succinyl-L-glutamate 5-semialdehyde + NAD(+) + H2O = N-succinyl-L-glutamate + NADH + 2 H(+) [RHEA:10812]
  Evidence for the pathway: by sequence model

Pathway: L-arginine degradation via AST pathway (amino-acid degradation) in Cronobacter sakazakii (strain ATCC BAA-894) (Enterobacter sakazakii).
